Drug: Gimsilumab (USAN/INN)
KEGG drug D11121

## Properties
  Formula: C6726H10428N1764O2184S38
  Exact mass: 152070.8542
  Mol weight: 152163.81
  Type: Peptide Monoclonal antibody
  Sequence: (Heavy chain) EVQLVESGGG LVQPGGSLRL SCAASGFTFS RHWMHWLRQV PGKGPVWVSR INGAGTSITY ADSVRGRFTI SRDNANNTLF LQMNSLRADD TALYFCARAN SVWFRGLFDY WGQGTPVTVS SASTKGPSVF PLAPSSKSTS GGTAALGCLV KDYFPEPVTV SWNSGALTSG VHTFPAVLQS SGLYSLSSVV TVPSSSLGTQ TYICNVNHKP SNTKVDKKVE PKSCDKTHTC PPCPAPELLG GPSVFLFPPK PKDTLMISRT PEVTCVVVDV SHEDPEVKFN WYVDGVEVHN AKTKPREEQY NSTYRVVSVL TVLHQDWLNG KEYKCKVSNK ALPAPIEKTI SKAKGQPREP QVYTLPPSRD ELTKNQVSLT CLVKGFYPSD IAVEWESNGQ PENNYKTTPP VLDSDGSFFL YSKLTVDKSR WQQGNVFSCS VVHEALHNHY TQKSLSLSPG K (Light chain) EIVLTQSPVT LSVSPGERVT LSCRASQSVS TNLAWYQQKL GQGPRLLIYG ASTRATDIPA RFSGSGSETE FTLTISSLQS EDFAVYYCQQ YDKWPDTFGQ GTKLEIKRTV AAPSVFIFPP SDEQLKSGTA SVVCLLNNFY PREAKVQWKV DNALQSGNSQ ESVTEQDSKD STYSLSSTLT LSKADYEKHK VYACEVTHQG LSSPVTKSFN RGEC (Disulfide bridge: H22-H96, H148-H204, H224-L214, H230-H'230, H233-H'233, H265-H325, H371-H429, H'22-H'96, H'148-H'204, H'224-L'214, H'265-H'325, H'371-H'429, L23-L88, L134-L194, L'23-L'88, L'134-L'194)

## Efficacy
  Anti-inflammatory

## Targets
  CSF2

## Pathways of the targets
  Cytokine-cytokine receptor interaction (hsa04060)
  TNF signaling pathway (hsa04668)
  Rheumatoid arthritis (hsa05323)

## Classification
  Target-based classification of drugs > Cytokines and receptors > Cytokines > CSF and other factors > CSF2

## Comment
  Treatment of rheumatoid arthritis

## Cross-references
  CAS: 1648796-29-5
  PubChem: 376219045
